p-Hydroxyphenyl lignin
KEGG compound C15804

Reactions
4-Coumaryl alcohol <=> p-Hydroxyphenyl lignin (R04007, EC 1.11.1.21, 1.11.1.7)

Pathways
Phenylpropanoid biosynthesis (map00940)
Metabolic pathways (map01100)
Biosynthesis of secondary metabolites (map01110)

Cross-references
PubChem: 47205129
